Metachondromatosis
KEGG disease H01018
Category: Congenital malformation

Metachondromatosis (MC) is a rare, autosomal dominant condition affecting the growth of bones. It is characterized by exostoses (osteochondromas) and enchondromas. Exostotic lesions occur frequently in the digits and tend to grow toward the joint. MC exostoses may regress or even resolve over time.

Genes
- PTPN11 (protein tyrosine phosphatase non-receptor type 11)

Pathways
- Ras signaling pathway (hsa04014)
- Natural killer cell mediated cytotoxicity (hsa04650)
- Adipocytokine signaling pathway (hsa04920)
- Axon guidance (hsa04360)
- JAK-STAT signaling pathway (hsa04630)
- Neurotrophin signaling pathway (hsa04722)
- Leukocyte transendothelial migration (hsa04670)

Networks
- Efferocytosis (nt06535)

Classification
- Human diseases in ICD-11 classification > 20 Developmental anomalies > Multiple developmental anomalies or syndromes > LD24  Syndromes with skeletal anomalies as a major feature
- Pathway-based classification of diseases > Cellular process > nt06535  Efferocytosis

Cross-references
- ICD-11: LD24.2Y
- MeSH: C562938
- OMIM: 156250

References
- Bowen ME et al. Loss-of-function mutations in PTPN11 cause metachondromatosis, but not Ollier disease or Maffucci syndrome. PLoS Genet 7:e1002050 (2011) PMID:21533187 [description, gene]
- Kennedy LA. Metachondromatosis. Radiology 148:117-8 (1983) PMID:6602353
- Sobreira NL et al. Whole-genome sequencing of a single proband together with linkage analysis identifies a Mendelian disease gene. PLoS Genet 6:e1000991 (2010) PMID:20577567 [description]
